ARG2: innate immunity interactions
Curated in InnateDB. Organism: Homo sapiens.

ARG2 interacts with MUC5AC (physical association). anti bait coimmunoprecipitation, epithelial cell of lung, lung adenocarcinoma cell line, PMID 22403803